# Adenylate cyclase type 6 (gene ADCY6, UniProt O43306, HMDBP00706, locus 12q12-q13); also called ATP pyrophosphate-lyase 6, Adenylate cyclase type VI, Adenylyl cyclase 6, Ca(2+)-inhibitable adenylyl cyclase

Organism: Homo sapiens
EC: 4.6.1.1
Location: Membrane; Multi-pass membrane protein
General function: Involved in phosphorus-oxygen lyase activity
Specific function: Membrane-bound, calcium-inhibitable adenylyl cyclase (By similarity).
Domains: DUF1053 (PF06327), Guanylate_cyc (PF00211)

## Reactions
reaction R00089 (experimental data)
reaction R00434 (experimental data)

## Pathways
Bile secretion (map04976); Chemokine signaling pathway (map04062); Cholinergic synapse (map04725); Circadian entrainment (map04713); Dilated cardiomyopathy (map05414); Endocrine and other factor-regulated calcium reabsorption (map04961); GABAergic synapse (map04727); Gap junction (map04540); Gastric acid secretion (map04971); Glutamatergic synapse (map04724); GnRH signaling pathway (map04912); Human T-cell leukemia virus 1 infection (map05166); Insulin secretion (map04911); Melanogenesis (map04916); Morphine addiction (map05032); Oocyte meiosis (map04114); Pancreatic secretion (map04972); Progesterone-mediated oocyte maturation (map04914); Purine metabolism (map00230); Retrograde endocannabinoid signaling (map04723); Salivary secretion (map04970); Taste transduction (map04742); Vascular smooth muscle contraction (map04270); Vasopressin-regulated water reabsorption (map04962)

## Associated metabolites
Calcium; Magnesium; Cyclic AMP; Pyruvic acid; Pyrophosphate; Adenosine triphosphate; NAD; Guanosine triphosphate; Cyclic GMP; NADH; Phosphate

## Gene Ontology
Biological process: transmembrane transport; epidermal growth factor receptor signaling pathway; cellular response to glucagon stimulus; adenylate cyclase-inhibiting G-protein coupled receptor signaling pathway; adenylate cyclase-activating G-protein coupled receptor signaling pathway; fibroblast growth factor receptor signaling pathway; intracellular signal transduction; nerve growth factor receptor signaling pathway; synaptic transmission; water transport; activation of protein kinase A activity; activation of phospholipase C activity; cellular response to catecholamine stimulus; cellular response to prostaglandin E stimulus; dopamine receptor signaling pathway; energy reserve metabolic process
Cellular component: integral to membrane; membrane raft; plasma membrane; endosome; sarcolemma; cilium; microvillus membrane
Component: integral to membrane; intrinsic to membrane; membrane part; cell part
Function: catalytic activity; lyase activity; cyclase activity; adenylate cyclase activity; phosphorus-oxygen lyase activity
Molecular function: calcium- and calmodulin-responsive adenylate cyclase activity; ATP binding; metal ion binding; protein kinase binding; adenylate cyclase activity
Process: nucleoside monophosphate biosynthetic process; metabolic process; nitrogen compound metabolic process; nucleoside monophosphate metabolic process; cellular nitrogen compound metabolic process; nucleobase, nucleoside, nucleotide and nucleic acid metabolic process; nucleobase, nucleoside and nucleotide metabolic process; nucleoside phosphate metabolic process; nucleotide metabolic process; signaling pathway; signaling; intracellular signaling pathway; cyclic nucleotide biosynthetic process

## References
PMID 15489334, PMID 18669648, PMID 15302935, PMID 18088087, PMID 12168954, PMID 10978539, PMID 9455477, PMID 8476432